# Familial Lipoprotein Lipase Deficiency (SMP0000530, PW000506)

Organism: Homo sapiens
Category: Metabolite Pathway / Disease

## Description
Familial lipoprotein lipase deficiency (LPLD), also known as familial chylomicronemia syndrome, chylomicronemia, chylomicronemia syndrome, and hyperlipoproteinemia type Ia, is an extremely rare inherited inborn error of metabolism (IEM) of lipid metabolism. LPLD affects about 1 out of 1 000 000 people. It is an autosomal recessive disorder that is caused by a defect or deficiency in the enzyme lipoprotein lipase. Lipoprotein lipase is a water-soluble enzyme that hydrolyzes triglycerides in lipoproteins, such as those found in chylomicrons and very-low-density lipoproteins (VLDL), into two free fatty acids and one monoacylglycerol molecule. Defects in lipoprotein lipase will lead to accumulations of triglycerides and massive accumulation of fatty droplets called chylomicrons in the blood. As a result, LPLD is characterized by abnormally elevated levels of triglycerides and chylomicrons in serum and plasma (chylomicronemia). Affected individuals often experience episodes of abdominal pain, acute recurrent inflammation of the pancreas (pancreatitis), abnormal enlargement of the liver and/or spleen, and the development of skin lesions known as eruptive xanthomas. Most cases of LPLD are identified before the age of 10. In roughly one-quarter of patients, the disorder is identified during the first year of life. Some affected individuals may not be identified until adulthood. Treatment of LPLD is mainly based on medical nutrition therapy to maintain plasma triglyceride concentration below 11.3 mmol/L. Lipid-lowering agents such as fibrates and omega-3-fatty acids can be used to lower triglyceride levels in LPLD.

## Reactions and transport
1. 3-Phosphoglyceric acid + Adenosine triphosphate <=> Glyceric acid + Adenosine diphosphate; catalysed by Glycerate kinase (GLYCTK); EC 2.7.1.31; in Cytoplasm
2. Glyceric acid + NADP + Water <=> Glyceraldehyde + NADPH; catalysed by Aldehyde dehydrogenase, dimeric NADP-preferring (ALDH3A1); EC 1.2.1.5; in Cytosol
3. Glyceraldehyde + NADP <=> Glycerol + NADPH; catalysed by Aldose reductase (AKR1B1); EC 1.1.1.21; in Cytoplasm
4. Adenosine triphosphate + Glycerol => Glycerol 3-phosphate + Adenosine diphosphate; in Cytoplasm
5. Glycerol 3-phosphate + NAD <=> NADH + Dihydroxyacetone phosphate; catalysed by Glycerol-3-phosphate dehydrogenase [NAD(+)], cytoplasmic (GPD1); EC 1.1.1.8; in Cytoplasm
6. Quinone + Dihydroxyacetone phosphate => Hydroquinone + Glycerol 3-phosphate; catalysed by Glycerol-3-phosphate dehydrogenase, mitochondrial (GPD2); EC 1.1.5.3; in Mitochondrial Outer Membrane
7. Glycerol 3-phosphate [Endoplasmic Reticulum Membrane] + Palmityl-CoA [Endoplasmic Reticulum Membrane] => Coenzyme A [Mitochondrial Outer Membrane] + LPA(16:0/0:0) [Endoplasmic Reticulum Membrane]; catalysed by Glycerol-3-phosphate acyltransferase 1, mitochondrial (GPAM) in Endoplasmic Reticulum Membrane; EC 2.3.1.15
8. Palmityl-CoA [Endoplasmic Reticulum Membrane] + LPA(16:0/0:0) [Endoplasmic Reticulum Membrane] => PA(16:0/16:0) [Mitochondrial Outer Membrane] + Coenzyme A [Mitochondrial Outer Membrane]; catalysed by 1-acyl-sn-glycerol-3-phosphate acyltransferase alpha (AGPAT1) in Endoplasmic Reticulum Membrane; EC 2.3.1.51
9. PA(16:0/16:0) => Phosphate + DG(16:0/16:0/0:0); catalysed by Lipid phosphate phosphohydrolase 2 (PLPP2); EC 3.1.3.4; in Mitochondrial Outer Membrane
10. DG(16:0/16:0/0:0) + Palmityl-CoA => Coenzyme A + TG(16:0/16:0/16:0)[iso]; catalysed by 1-acyl-sn-glycerol-3-phosphate acyltransferase alpha (AGPAT1); EC 2.3.1.51; in Cytosol
11. TG(16:0/16:0/16:0)[iso] [Extracellular Space] + Water [Cell Membrane] => DG(16:0/16:0/0:0) [Cell Membrane] + Palmitic acid [Cell Membrane]; catalysed by Lipoprotein lipase (LPL) in Extracellular Space; EC 3.1.1.34
12. DG(16:0/16:0/0:0) [Mitochondrial Outer Membrane] + Adenosine triphosphate [Mitochondrial Outer Membrane] => PA(16:0/16:0) [Mitochondrial Outer Membrane] + Adenosine diphosphate [Endoplasmic Reticulum Membrane]
13. Water + PA(16:0/16:0) => Phosphate + DG(16:0/16:0/0:0); catalysed by Lipid phosphate phosphohydrolase 1 (PLPP1); EC 3.1.3.4; in Endoplasmic Reticulum Membrane
14. DG(16:0/16:0/0:0) + Water => MG(0:0/16:0/0:0) + Palmitic acid; catalysed by Hepatic triacylglycerol lipase (LIPC); EC 3.1.1.3; in Extracellular Space
15. MG(0:0/16:0/0:0) + Water => Glycerol + Palmitic acid; catalysed by Hepatic triacylglycerol lipase (LIPC); EC 3.1.1.3; in Extracellular Space
16. TG(16:0/16:0/16:0)[iso] + Water => DG(16:0/16:0/0:0) + Palmitic acid; catalysed by Hepatic triacylglycerol lipase (LIPC); EC 3.1.1.3; in Cytosol

## Linked pathways
Glycolysis (SMP0000040) via 3-Phosphoglyceric acid; Fatty Acid Metabolism (SMP0000051) via Palmitic acid

## Proteins
Aldehyde dehydrogenase, dimeric NADP-preferring (ALDH3A1, P30838); Lipid phosphate phosphohydrolase 2 (PLPP2, O43688); Hepatic triacylglycerol lipase (LIPC, P11150); Lipid phosphate phosphohydrolase 1 (PLPP1, O14494); Lipoprotein lipase (LPL, P06858); Glycerol-3-phosphate acyltransferase 1, mitochondrial (GPAM, Q9HCL2); Glycerol-3-phosphate dehydrogenase [NAD(+)], cytoplasmic (GPD1, P21695); Glycerate kinase (GLYCTK, Q8IVS8); 1-acyl-sn-glycerol-3-phosphate acyltransferase alpha (AGPAT1, Q99943); Glycerol-3-phosphate dehydrogenase, mitochondrial (GPD2, P43304); Aldose reductase (AKR1B1, P15121)

## Metabolites
3-Phosphoglyceric acid; Adenosine diphosphate; Adenosine triphosphate; Coenzyme A; DG(16:0/16:0/0:0); Dihydroxyacetone phosphate; Glyceraldehyde; Glyceric acid; Glycerol; Glycerol 3-phosphate; Hydroquinone; LPA(16:0/0:0); MG(0:0/16:0/0:0); NAD; NADH; NADP; NADPH; PA(16:0/16:0); Palmitic acid; Palmityl-CoA; Phosphate; Quinone; TG(16:0/16:0/16:0)[iso]; Water

## References
PMID 20301485, PMID 29304082, PMID 28411173, PMID 16905614, PMID 7961664, PMID 17389595, PMID 11807558, PMID 16498400, PMID 18216768, PMID 15823040, PMID 17098933, PMID 22345606, PMID 11751875, PMID 20972264, PMID 16777854, PMID 18614533, PMID 16753811